Receptor: CNGA4+CNGB1
Organism: Homo sapiens

Ligands in cell-cell communication lists:
CNGA4 (Cyclic nucleotide-gated channel alpha-4): listed by Cellinker (via LIANA)